Organism: Mus musculus

Ligands in cell-cell communication lists:
1. Bst2 (Bone marrow stromal antigen 2): listed by CellChatDB v2; BST2 signalling; cell-cell contact; PMID 19564354
2. Cd1d2 (Antigen-presenting glycoprotein CD1d2): listed by CellChatDB v2; CD1D2 signalling; cell-cell contact; PMID 19124746
3. Lair1 (Leukocyte-associated immunoglobulin-like receptor 1): listed by CellChatDB v2; LAIR1 signalling; cell-cell contact; PMID 19283782

Receptor: Pira2